Pathway figure: ARF6 inhibition stabilizes the vasculature and enhances survival during endotoxic shock
Paper: ARF6 inhibition stabilizes the vasculature and enhances survival during endotoxic shock. Chadwick T. Davis, et al. J Immunol. ;192(12):6045-6052. PMC4291019, F6
Candidate Homo sapiens genes, from OCR of the figure and alias matching: MYD88, ARF6, IRF3, TIRAP

Caption: LPS stimulates TLR4 which recruits the adapter proteins MYD88 and TRIF to facilitate downstream transcriptional regulation such as cytokine expression. LPS also stimulates an independent and divergent pathway through the MYD88-ARNO-ARF6 signaling axis that dissociates VE-Cadherin from the cell-cell junctions allowing for vascular leak to occur. MyrARF6 2-13 blocks this divergent pathway by deactivating ARF6 and reducing vascular leak.
